A human signalling or metabolic network element (an asterisk marks a variant)

## Definition
EGFR* -> GRB2 -> SOS -> RAS -> RAF -> MEK -> ERK

## Steps
Step 1: EGFR* activates GRB2.
Step 2: GRB2 activates SOS (SOS1, SOS2).
Step 3: SOS activates RAS (HRAS, KRAS, NRAS).
Step 4: RAS activates RAF (ARAF, BRAF, RAF1).
Step 5: RAF activates MEK (MAP2K1, MAP2K2).
Step 6: MEK activates ERK (MAPK1, MAPK3).

## Variants
  1956v1 (EGFR*)  EGFR amplification

## Genes
  EGFR; epidermal growth factor receptor (GeneID 1956)
  GRB2; growth factor receptor bound protein 2 (GeneID 2885)
  SOS1; SOS Ras/Rac guanine nucleotide exchange factor 1 (GeneID 6654)
  SOS2; SOS Ras/Rho guanine nucleotide exchange factor 2 (GeneID 6655)
  HRAS; HRas proto-oncogene, GTPase (GeneID 3265)
  KRAS; KRAS proto-oncogene, GTPase (GeneID 3845)
  NRAS; NRAS proto-oncogene, GTPase (GeneID 4893)
  ARAF; A-Raf proto-oncogene, serine/threonine kinase (GeneID 369)
  BRAF; B-Raf proto-oncogene, serine/threonine kinase (GeneID 673)
  RAF1; Raf-1 proto-oncogene, serine/threonine kinase (GeneID 5894)
  MAP2K1; mitogen-activated protein kinase kinase 1 (GeneID 5604)
  MAP2K2; mitogen-activated protein kinase kinase 2 (GeneID 5605)
  MAPK1; mitogen-activated protein kinase 1 (GeneID 5594)
  MAPK3; mitogen-activated protein kinase 3 (GeneID 5595)

This network is Amplified EGFR to RAS-ERK signaling pathway.
KEGG network element N00006, Homo sapiens
Type: Variant

## Network maps
  Bladder cancer (nt06265)
  Glioma (nt06273)
  ERK signaling (cancer) (nt06210)

## Pathways
  Glioma (hsa05214)
  Bladder cancer (hsa05219)

## Diseases
  Glioma (H00042)
  Bladder cancer (H00022)

## References
  Bansal K et al. Molecular biology of human gliomas. Technol Cancer Res Treat 5:185-94 (2006) doi:10.1177/153303460600500302
  Li X et al. PI3K/Akt/mTOR signaling pathway and targeted therapy for glioblastoma. Oncotarget 7:33440-50 (2016) doi:10.18632/oncotarget.7961
  Soni D et al. Genetics of glioblastoma multiforme: mitogenic signaling and cell cycle pathways converge. J Clin Neurosci 12:1-5 (2005) doi:10.1016/j.jocn.2004.04.001
  Wolff EM et al. Mechanisms of Disease: genetic and epigenetic alterations that drive bladder cancer. Nat Clin Pract Urol 2:502-10 (2005) doi:10.1038/ncpuro0318
  Mitra AP et al. Molecular pathways in invasive bladder cancer: new insights into mechanisms, progression, and target identification. J Clin Oncol 24:5552-64 (2006) doi:10.1200/JCO.2006.08.2073
